Organism: Escherichia coli K-12 MG1655
Source: ECMDB

## Reactions of these enzymes among the pathway's metabolites
1. 6-Phosphonoglucono-D-lactone + Water => 6-Phosphogluconic acid + Hydrogen Ion; enzyme: 6-phosphogluconolactonase (pgl)
2. D-Ribose-5-phosphate => D-Ribulose 5-phosphate (PMID 22102590); enzyme: Ribose-5-phosphate isomerase A (rpiA), Ribose-5-phosphate isomerase B (rpiB)
3. D-Ribulose 5-phosphate => Xylulose 5-phosphate (PMID 22102590); enzyme: Ribulose-phosphate 3-epimerase (rpe)
4. Xylulose 5-phosphate + D-Ribose-5-phosphate <=> D-Sedoheptulose 7-phosphate + D-Glyceraldehyde 3-phosphate; enzyme: Transketolase 1 (tktA), Transketolase 2 (tktB)
5. D-Sedoheptulose 7-phosphate + D-Glyceraldehyde 3-phosphate <=> beta-D-Fructose 6-phosphate + D-Erythrose 4-phosphate; enzyme: Transaldolase A (talA), Transaldolase B (talB)

## Proteins
6-phosphogluconolactonase (pgl, b0767, P52697); Glucose-6-phosphate 1-dehydrogenase (zwf, b1852, P0AC53); Ribose-5-phosphate isomerase A (rpiA, b2914, P0A7Z0); Ribose-5-phosphate isomerase B (rpiB, b4090, P37351); Ribulose-phosphate 3-epimerase (rpe, b3386, P0AG07); Transaldolase A (talA, b2464, P0A867); Transaldolase B (talB, b0008, P0A870); Transketolase 1 (tktA, b2935, P27302); Transketolase 2 (tktB, b2465, P33570)

## Metabolites
6-Phosphogluconic acid; 6-Phosphonoglucono-D-lactone; Carbon dioxide; D-Erythrose 4-phosphate; D-Glyceraldehyde 3-phosphate; D-Ribose-5-phosphate; D-Ribulose 5-phosphate; D-Sedoheptulose 7-phosphate; Hydrogen ion; NADP; NADPH; Water; Xylulose 5-phosphate; beta-D-Fructose 6-phosphate; beta-D-Glucose 6-phosphate

Pathway: Pentose Phosphate (PW000893)